A compound

Properties:
- Formula: C18H35N5O6
- Exact mass: 417.2587
- Mol weight: 417.5004

This compound is Istamycin A1.
KEGG compound C17987

Cross-references:
- PubChem: 96024207
- ChEBI: 81438
- NIKKAJI: J122.673H
